SARS-CoV-2, an Underestimated Pathogen of the Nervous System
SARS-CoV-2, an Underestimated Pathogen of the Nervous System. Shweta Jakhmola, et al. SN Compr Clin Med. 2020 Sep 28 :1-10. PMC7520376, F1a

a Virus entry routes into the central nervous system (CNS). (I) The virus in the bloodstream may infect the peripheral immune cells. These infected leukocytes may traverse the blood-brain barrier (BBB) composed of specialized tight junctions, endothelial cells, pericytes, and astrocytes. In addition, the virus may also cross the BBB which could be severed due to the action of the cytokines or may enter the cerebrospinal fluid (CSF) by direct interaction with the brain microvascular endothelium cells. Both the mechanisms result in alterations in the brain homeostasis and aggravate cytokine production within the CNS (II) Several viruses like HSV and influenza viruses are known to infect the olfactory epithelial membrane. SARS-CoV-2 may also infect and damage olfactory sensory neurons (OSNs) in the epithelium lining. The damage may be direct or due to the production of cytokines produced by the accessory cells in the olfactory system. The virus may anterogradely reach the olfactory bulb through the cribriform plate. Finally, the virus may potentially gain entry into the CNS through the mitral cells along the olfactory tract. (III) Alpha herpesviruses (e.g. HSV-1, PRV) and polio virus (PV) along with rabies viruses (RV) may migrate to the CNS through the peripheral nerves. (i) Viruses may infect the mucosal epithelium following infection of the axonal termini of the peripheral nerves. The virus may spread to the spinal cord through retrograde axonal transport. (ii) Viruses infect the smooth muscle cells and spread through the neuromuscular junctions (NMJ) from muscles into the sensory/motor neurons of PNS ganglia. (IV) The gastrointestinal epithelium expresses ACE-2 receptors. Therefore, the cells may be easily infected by the virus. The virus may directly invade the enteric nervous system or indirectly it may prime the immune cells which may result in delayed neurological impairment. b SARS-CoV-2-mediated cytokine storm. After attachment and entry into the epithelial cells through ACE-2 receptor, the virus may activate the pro-inflammatory pathway through TLR or NF-κB signaling followed by the formation of inflammasome. Various pro-inflammatory cytokines and chemokines released due to this autonomous intrinsic defense mechanism include CCL-2, CCL-4, CXCL-10, and IL-6. These proteins attract various immune cells in the circulation like the monocytes, macrophages, T cells, and neutrophils at the site of infection. Additionally, the situation is worsened by production of TNF-β, IL-6, IL-4, IL-12, and IL-23 by the T lymphocytes, which further accumulate the immune cells establishing a pro-inflammatory feed-back loop. These cytokines may damage the BBB and activate astrocytes and microglia, the CNS resident immune cells. In response, the activated microglia and astrocytes produce IL-1β, IL-6, TNF-α, and IL-8. Elevated levels of these inflammatory cytokines can impart neurotoxic effects leading to neuronal dysfunction and various CNS disease–associated pathologies
